Relations of Homo sapiens MIR135A2 in Comparative Toxicogenomics Database, through Pathway Commons

MIR135A2 is affected by arsenite(3-) [PMID 23974009]; benzo[a]pyrene [PMID 27901495].